MNXR99425: Fatty acid biosynthesis (n-C24:0)

Reaction: CO2 (MNXM13) + Tetracosanoyl-ACP (n-C24:0) (MNXM149205) + 2 NADP(+) (MNXM5) + acyl carrier protein + H2O (WATER) = Docosanoyl-ACP (n-C22:0) (MNXM148227) + carboxyacetyl-[acyl-carrier protein] (MNXM731937) + 2 NADPH (MNXM738702)
Not balanced or not checked.
Compounds:
- CO2 (MNXM13; chebi:16526), CO2, charge 0, SMILES O=C=O
- Tetracosanoyl-ACP (n-C24:0) (MNXM149205; biggM:lgnACP)
- NADP(+) (MNXM5; chebi:58349), C21H25N7O17P3, charge -3, SMILES NC(=O)C1=CC=C[N+]([C@@H]2O[C@H](COP(=O)([O-])OP(=O)([O-])OC[C@H]3O[C@@H](N4C=NC5=C4N=CN=C5N)[C@H](OP(=O)([O-])[O-])[C@@H]3O)[C@@H](O)[C@H]2O)=C1
- acyl carrier protein (named as in the source reaction)
- H2O (WATER; mnx:WATER), H2O, charge 0, SMILES [H]O[H]
- Docosanoyl-ACP (n-C22:0) (MNXM148227; biggM:behenACP)
- carboxyacetyl-[acyl-carrier protein] (MNXM731937; chebi:17330), C3H3O3S*, charge 0, SMILES [*]SC(=O)CC(=O)O
- NADPH (MNXM738702; chebi:57783), C21H26N7O17P3, charge -4, SMILES NC(=O)C1=CN([C@@H]2O[C@H](COP(=O)([O-])OP(=O)([O-])OC[C@H]3O[C@@H](N4C=NC5=C4N=CN=C5N)[C@H](OP(=O)([O-])[O-])[C@@H]3O)[C@@H](O)[C@H]2O)C=CC1

The same reaction in each source database:
- BiGG FASC240ACP (Fatty acid biosynthesis (n-C24:0)): Acyl carrier protein + CO2 CO2 + H2O H2O + 2 Nicotinamide adenine dinucleotide phosphate + Tetracosanoyl-ACP (n-C24:0) = 3 H+ + Malonyl-[acyl-carrier protein] + 2 Nicotinamide adenine dinucleotide phosphate - reduced + Docosanoyl-ACP (n-C22:0)
